Organism: Homo sapiens
Source: HGNC, mainclass

Members (6):
1. NAP1L1, NAP1L2, NAP1L3, NAP1L4, NAP1L5, NAP1L6P

Category: Nucleosome assembly protein 1 like family